Dimethylstilbestrol
KEGG compound C14234
Also called: (E)-4,4'-(1,2-Dimethyl-1,2-ethenediyl)bisphenol

Properties:
  Formula: C16H16O2
  Exact mass: 240.1150
  Mol weight: 240.30

Cross-references:
  CAS: 552-80-7
  PubChem: 7847044
  ChEBI: 34717
  NIKKAJI: J66.338G
